Starch metabolism

Organism: Cryptosporidium hominis TU502
Source: Library of Apicomplexan Metabolic Pathways (LAMP)

Enzymes:
- UDP-glucose 6-dehydrogenase; EC Number: 1.1.1.22; Gene id: Chro.80111
- Phosphorylase; EC Number: 2.4.1.1; Gene id: Chro.60284
- Starch synthase; EC Number: 2.4.1.11; Gene id: Chro.50057
- Bifunctional trehalose-6-phosphate synthase/trehalose phosphatase; EC Number: 2.4.1.15; 3.1.3.12; Gene id: Chro.80565
- 1,4-alpha-glucan branching enzyme; EC Number: 2.4.1.18; Gene id: Chro.40236
- 1,4-alpha-glucan branching enzyme; EC Number: 2.4.1.18; Gene id: Chro.60381
- 1,4-alpha-glucan branching enzyme; EC Number: 2.4.1.18; Gene id: Chro.60429
- Bifunctional 4-alpha-glucanotransferase/amylo-alpha-1,6-glucosidase; EC Number: 2.4.1.25; 3.2.1.33; Gene id: Chro.60114
- Hexokinase; EC Number: 2.7.1.1; Gene id: Chro.60435
- UTP-glucose-1-phosphate uridylyltransferase; EC Number: 2.7.7.9; Gene id: Chro.40100
- UTP-glucose-1-phosphate uridylyltransferase; EC Number: 2.7.7.9; Gene id: Chro.70213
- UDP-glucuronate decarboxylase; EC Number: 4.1.1.35; Gene id: Chro.20206
- UDP-glucose 4-epimerase; EC Number: 5.1.3.2; Gene id: Chro.40292
- Glucose-6-phosphate isomerase; EC Number: 5.3.1.9; Gene id: Chro.20336
- Phosphoglucomutase; EC Number: 5.4.2.2; Gene id: Chro.20343

The pathway of starch metabolism is a metabolic capability which is present in Coccidia including Cryptosporidia and absent in Plasmodium and Piroplasma species. The Coccidian parasites such as Toxoplasma gondii and Neospora caninum also possess a branch of galactose metabolism, which is absent in Cryptosporidia. Therefore, the starch and galactose metabolism pathway of T. gondii is shortened to starch metabolism for Cryptosporidium species.
Coccidia parasites including Cryptosporidium species can store energy in the form of polysaccharides. Unlike Plasmodium, these parasites can store carbohydrates in polysaccharide granules. This can be due to the differences in life cycle stages when compared to other apicomplexans and the stress they undergo during sporozoite stage in the external environment. The bradyzoite and sporozoite forms of Coccidians T. gondii and Eimeria tenella store carbohydrates in the form of ‘floridean starch’, a variant of amylopectin which has only been found in red algae previously. It has also been shown that T. gondii and E. tenella prefers UDP-glucose than ADP-glucose as substrate [1, 2]. The gene for bifunctional trehalose phosphate synthase/trehalose phosphatase enzyme was predicted on all Coccidia species and its expression was experimentally confirmed in Cryptosporidium parvum oocysts. It is also suggested as a novel drug target as it is absent in animals [3]. Analysis of the Cryptosporidium genomes also shows that they possess the genes for the enzymes UDP-glucose 6-dehydrogenase and UDP-glucuronate decarboxylase and it is suggestive of their ability to produce UDP-xylose.

Sources and fates of metabolites:
- substrate alpha-D-Glucose-6P, from Glycolysis
- product alpha-D-Glucose, used in Glycolysis
- substrate alpha-D-Glucose-1P, from Glycolysis
- product beta-D-Fructose, used in Mannose and fructose metabolism
- substrate beta-D-Fructose-6P, from Glycolysis
- product Trehalose, used in ?
- substrate Maltose, from Host?
- product UDP-D-Xylose, used in ?
